Tbata (MGI:MGI:1923820)
GO-CAM causal activity model. Organism: Mus musculus.

Other statements:
- Tbata (located in nucleus) [direct assay: PMID 11196687]